Reaction catalysed:
- L-glutaminyl-[peptide chain release factor] + S-adenosyl-L-methionine = N(5)-methyl-L-glutaminyl-[peptide chain release factor] + S-adenosyl-L-homocysteine + H(+)
Rhea reactions: L-glutaminyl-[peptide chain release factor] + S-adenosyl-L-methionine = N(5)-methyl-L-glutaminyl-[peptide chain release factor] + S-adenosyl-L-homocysteine + H(+) (RHEA:42896)

Swiss-Prot proteins (86 in 84 organisms):
- Agrobacterium fabrum (strain C58 / ATCC 33970) (Agrobacterium tumefaciens (strain C58)): prmC (A9CG70)
- Aliivibrio fischeri (strain ATCC 700601 / ES114) (Vibrio fischeri): prmC (Q5E6T2)
- Aquifex aeolicus (strain VF5): prmC (O66506)
- Archaeoglobus fulgidus (strain ATCC 49558 / DSM 4304 / JCM 9628 / NBRC 100126 / VC-16): mtq2 (O28490)
- Bacillus anthracis: prmC (Q81JX2)
- Bacillus cereus (strain ATCC 14579 / DSM 31 / CCUG 7414 / JCM 2152 / NBRC 15305 / NCIMB 9373 / NCTC 2599 / NRRL B-3711): prmC (Q814U1)
- Bacillus subtilis (strain 168): prmC (P45873)
- Bacteroides thetaiotaomicron (strain ATCC 29148 / DSM 2079 / JCM 5827 / CCUG 10774 / NCTC 10582 / VPI-5482 / E50): prmC (Q8A1D7)
- Bifidobacterium longum (strain NCC 2705): prmC (Q8G3P4)
- Bordetella pertussis (strain Tohama I / ATCC BAA-589 / NCTC 13251): prmC (Q7W022)
- Borreliella burgdorferi (strain ATCC 35210 / DSM 4680 / CIP 102532 / B31) (Borrelia burgdorferi): prmC (O51215)
- Bradyrhizobium diazoefficiens (strain JCM 10833 / BCRC 13528 / IAM 13628 / NBRC 14792 / USDA 110): prmC (Q89XT8)
- Buchnera aphidicola subsp. Acyrthosiphon pisum (strain APS) (Acyrthosiphon pisum symbiotic bacterium): prmC (P57269)
- Buchnera aphidicola subsp. Baizongia pistaciae (strain Bp): prmC (Q89AT0)
- Buchnera aphidicola subsp. Schizaphis graminum (strain Sg): prmC (Q8K9W9)
- Burkholderia pseudomallei (strain K96243): prmC (Q63QE9)
- Caulobacter vibrioides (strain ATCC 19089 / CIP 103742 / CB 15) (Caulobacter crescentus): prmC (Q9A9T7)
- Cereibacter sphaeroides (strain ATCC 17023 / DSM 158 / JCM 6121 / CCUG 31486 / LMG 2827 / NBRC 12203 / NCIMB 8253 / ATH 2.4.1.) (Rhodobacter sphaeroides): prmC (Q3J2B7)
- Chlamydia trachomatis serovar D (strain ATCC VR-885 / DSM 19411 / UW-3/Cx): prmC (O84027)
- Chlamydia trachomatis serovar L2 (strain ATCC VR-902B / DSM 19102 / 434/Bu): prmC (B0B9D1)
- Chlorobaculum tepidum (strain ATCC 49652 / DSM 12025 / NBRC 103806 / TLS) (Chlorobium tepidum): prmC (Q8KCD5)
- Chloroflexus aurantiacus (strain ATCC 29366 / DSM 635 / J-10-fl): prmC (A9WBM9)
- Clostridium acetobutylicum (strain ATCC 824 / DSM 792 / JCM 1419 / IAM 19013 / LMG 5710 / NBRC 13948 / NRRL B-527 / VKM B-1787 / 2291 / W): prmC (Q97F67)
- Clostridium botulinum (strain Hall / ATCC 3502 / NCTC 13319 / Type A): prmC (A5HY34)
- Corynebacterium glutamicum (strain ATCC 13032 / DSM 20300 / JCM 1318 / BCRC 11384 / CCUG 27702 / LMG 3730 / NBRC 12168 / NCIMB 10025 / NRRL B-2784 / 534): prmC (P0DJB1)
- Corynebacterium glutamicum (strain R): prmC (A4QDG2)
- Coxiella burnetii (strain RSA 493 / Nine Mile phase I): prmC (Q83AD8)
- Deinococcus radiodurans (strain ATCC 13939 / DSM 20539 / JCM 16871 / CCUG 27074 / LMG 4051 / NBRC 15346 / NCIMB 9279 / VKM B-1422 / R1): prmC (Q9RXR2)
- Dictyoglomus turgidum (strain DSM 6724 / Z-1310): prmC (B8E004)
- Enterococcus faecalis (strain ATCC 700802 / V583): prmC (Q831F7)
- Escherichia coli (strain K12): prmC (P0ACC1)
- Flavobacterium psychrophilum (strain ATCC 49511 / DSM 21280 / CIP 103535 / JIP02/86): prmC (A6H162)
- Francisella tularensis subsp. tularensis (strain SCHU S4 / Schu 4): prmC (Q5NIA7)
- Fusobacterium nucleatum subsp. nucleatum (strain ATCC 25586 / DSM 15643 / BCRC 10681 / CIP 101130 / JCM 8532 / KCTC 2640 / LMG 13131 / VPI 4355): prmC (Q8R619)
- Geobacter sulfurreducens (strain ATCC 51573 / DSM 12127 / PCA): prmC (Q748B2)
- Gloeobacter violaceus (strain ATCC 29082 / PCC 7421): prmC (Q7NJS7)
- Haemophilus influenzae (strain ATCC 51907 / DSM 11121 / KW20 / Rd): prmC (P45253)
- Haloferax volcanii (strain ATCC 29605 / DSM 3757 / JCM 8879 / NBRC 14742 / NCIMB 2012 / VKM B-1768 / DS2) (Halobacterium volcanii): mtq2 (D4GW96)
- Homo sapiens (Human): HEMK1 (Q9Y5R4)
- Koribacter versatilis (strain Ellin345): prmC (Q1II29)
- Lactococcus lactis subsp. lactis (strain IL1403) (Streptococcus lactis): prmC (Q9CHX0)
- Leptospira interrogans serogroup Icterohaemorrhagiae serovar Lai (strain 56601): prmC (Q8F987)
- Listeria monocytogenes serovar 1/2a (strain ATCC BAA-679 / EGD-e): prmC (Q8Y4A9)
- Mesoplasma florum (strain ATCC 33453 / NBRC 100688 / NCTC 11704 / L1) (Acholeplasma florum): prmC (Q6F0I4)
- Mesorhizobium japonicum (strain LMG 29417 / CECT 9101 / MAFF 303099) (Mesorhizobium loti (strain MAFF 303099)): prmC (Q98G94)
- Methanocaldococcus jannaschii (strain ATCC 43067 / DSM 2661 / JAL-1 / JCM 10045 / NBRC 100440) (Methanococcus jannaschii): mtq2 (Q58338)
- Moorella thermoacetica (strain ATCC 39073 / JCM 9320): prmC (Q2RFW1)
- Mus musculus (Mouse): Hemk1 (Q921L7)
- Mycobacterium leprae (strain TN): prmC (P45832)
- Mycobacterium tuberculosis (strain ATCC 25618 / H37Rv): prmC (P9WHV3)
- Mycobacterium tuberculosis (strain CDC 1551 / Oshkosh): prmC (P9WHV2)
- Mycolicibacterium smegmatis (strain ATCC 700084 / mc(2)155) (Mycobacterium smegmatis): prmC (A0R213)
- Mycoplasma mycoides subsp. mycoides SC (strain CCUG 32753 / NCTC 10114 / PG1): prmC (Q6MU88)
- Neisseria gonorrhoeae (strain ATCC 700825 / FA 1090): prmC (Q5F5B4)
- Nitratidesulfovibrio vulgaris (strain ATCC 29579 / DSM 644 / CCUG 34227 / NCIMB 8303 / VKM B-1760 / Hildenborough) (Desulfovibrio vulgaris): prmC (Q727D9)
- Pasteurella multocida (strain Pm70): prmC (Q9CN82)
- Prochlorococcus marinus (strain SARG / CCMP1375 / SS120): prmC (Q7VDL7)
- Pseudomonas aeruginosa (strain ATCC 15692 / DSM 22644 / CIP 104116 / JCM 14847 / LMG 12228 / 1C / PRS 101 / PAO1): prmC (Q9HVC8)
- Rhodopirellula baltica (strain DSM 10527 / NCIMB 13988 / SH1): prmC (Q7ULT2)
- Rhodospirillum rubrum (strain ATCC 11170 / ATH 1.1.1 / DSM 467 / LMG 4362 / NCIMB 8255 / S1): prmC (Q2RWE0)
- Rickettsia bellii (strain RML369-C): prmC/trmB (Q1RH40)
- Rickettsia conorii (strain ATCC VR-613 / Malish 7): prmC/trmB (Q92G13)
- Rickettsia felis (strain ATCC VR-1525 / URRWXCal2) (Rickettsia azadi): prmC/trmB (Q4UJU4)
- Rickettsia prowazekii (strain Madrid E): prmC/trmB (Q9ZCB3)
- Rickettsia typhi (strain ATCC VR-144 / Wilmington): prmC/trmB (Q68VR6)
- Saccharomyces cerevisiae (strain ATCC 204508 / S288c) (Baker's yeast): MTQ1 (P53944), MTQ2 (Q03920)
- Salinibacter ruber (strain DSM 13855 / M31): prmC (Q2S0V8)
- Salmonella typhimurium (strain LT2 / SGSC1412 / ATCC 700720): prmC (P40816)
- Schizosaccharomyces pombe (strain 972 / ATCC 24843) (Fission yeast): mtq1 (O14028), mtq2 (Q9UT94)
- Shewanella oneidensis (strain ATCC 700550 / JCM 31522 / CIP 106686 / LMG 19005 / NCIMB 14063 / MR-1): prmC (Q8EAR4)
- Shigella dysenteriae serotype 1 (strain Sd197): prmC (Q32GZ5)
- Shigella flexneri: prmC (P0ACC2)
- Staphylococcus aureus (strain NCTC 8325 / PS 47): prmC (Q2FWE1)
- Streptococcus pneumoniae (strain ATCC BAA-255 / R6): prmC (Q8DPZ3)
- Streptomyces coelicolor (strain ATCC BAA-471 / A3(2) / M145): prmC (Q9K4E3)
- Synechocystis sp. (strain ATCC 27184 / PCC 6803 / Kazusa): prmC (P74003)
- Thermodesulfovibrio yellowstonii (strain ATCC 51303 / DSM 11347 / YP87): prmC (B5YIQ8)
- Thermosynechococcus vestitus (strain NIES-2133 / IAM M-273 / BP-1): prmC (Q8DHV7)
- Thermotoga maritima (strain ATCC 43589 / DSM 3109 / JCM 10099 / NBRC 100826 / MSB8): prmC (Q9WYV8)
- Vibrio cholerae serotype O1 (strain ATCC 39315 / El Tor Inaba N16961): prmC (Q9KQ26)
- Xanthomonas campestris pv. campestris (strain ATCC 33913 / DSM 3586 / NCPPB 528 / LMG 568 / P 25): prmC (Q8PC99)
- Xylella fastidiosa (strain 9a5c): prmC (Q9PD67)
- Xylella fastidiosa (strain Temecula1 / ATCC 700964): prmC (Q87DF7)
- Yersinia pestis: prmC (Q7CIA2)

This is EC 2.1.1.297, peptide chain release factor N(5)-glutamine methyltransferase.
Other names: N(5)-glutamine MTase; N(5)-glutamine S-adenosyl-L-methionine dependent methyltransferase
Class: Transferases (EC 2.-.-.-) > Transferring one-carbon groups (EC 2.1.-.-) > Methyltransferases (EC 2.1.1.-)
Comments:
- Modifies the glutamine residue in the universally conserved glycylglycylglutamine (GGQ) motif of peptide chain release factor, resulting in almost complete loss of release activity.
- Formerly EC 2.1.1.n16.
